MNXR187291: reaction in the MetaNetX namespace

Reaction: Cobalamins (MNXM1101118) [side 1] + H(+) (MNXM1) [side 1] + ADP (MNXM40333) [side 1] + phosphate (MNXM9) [side 1] = Cobalamins (MNXM1101118) [side 2] + ATP (MNXM3) [side 1] + H2O (WATER) [side 1]
Mass and charge balanced. Transport between compartments.

The same reaction in each source database:
- ModelSEED rxn47148: H2O [inside] + ATP [inside] + Cobalamins [outside] = ADP [inside] + Phosphate [inside] + H+ [inside] + Cobalamins [inside]
